Curated chemical-gene interactions, Comparative Toxicogenomics Database
Organism: Physeter macrocephalus

The compound binds to protein:
- MB (PMID 17173408)

Compound: Metalloporphyrins (MeSH D008665)
